Folate Metabolism in Escherichia coli S88
Subsystem of iECS88_1305, a genome-scale metabolic model of Escherichia coli S88. It holds 9 reactions and 10 genes.

1. Glycolaldehyde dehydrogenase (GCALDD), EC 1.2.1.21
   Glycolaldehyde + H2O + NAD+ → Glycolate + 2 H+ + NADH  (cytosol)
   Genes: aldA

2. Aminomethyltransferase (FOMETRi), EC 2.1.2.10
   5-Formyltetrahydrofolate + H+ → H2O + 5,10-Methenyltetrahydrofolate  (cytosol)
   Genes: ygfA

3. Methenyltetrahydrofolate cyclohydrolase (MTHFC), EC 3.5.4.9, 1.5.1.15
   H2O + 5,10-Methenyltetrahydrofolate ⇌ 10-Formyltetrahydrofolate + H+  (cytosol)
   Genes: folD

4. Formyltetrahydrofolate deformylase (FTHFD), EC 3.5.1.10
   10-Formyltetrahydrofolate + H2O → Formate + H+ + 5,6,7,8-Tetrahydrofolate  (cytosol)
   Genes: purU

5. Formate-tetrahydrofolate ligase (FTHFLi), EC 6.3.4.3
   ATP + Formate + 5,6,7,8-Tetrahydrofolate → 10-Formyltetrahydrofolate + ADP + Phosphate  (cytosol)

6. Glycine Cleavage System (GLYCL), EC 1.4.4.2, 1.8.1.4, 2.1.2.10
   Glycine + NAD+ + 5,6,7,8-Tetrahydrofolate → CO2 + 5,10-Methylenetetrahydrofolate + NADH + Ammonium  (cytosol)
   Genes: gcvH and gcvP and gcvT and lpd

7. Methylenetetrahydrofolate dehydrogenase (NADP) (MTHFD), EC 1.5.1.5
   5,10-Methylenetetrahydrofolate + NADP+ ⇌ 5,10-Methenyltetrahydrofolate + NADPH  (cytosol)
   Genes: folD

8. Tetrahydrofolate aminomethyltransferase (THFAT), EC 2.1.2.10
   H2O + 5,10-Methenyltetrahydrofolate → 5-Formyltetrahydrofolate + H+  (cytosol)
   Genes: glyA

9. 5,10-methylenetetrahydrofolate reductase (NADH) (MTHFR2), EC 1.5.1.20
   2 H+ + 5,10-Methylenetetrahydrofolate + NADH → 5-Methyltetrahydrofolate + NAD+  (cytosol)
   Genes: metF

Genes: ygfA, purU, gcvH, gcvP, gcvT, lpd, aldA, folD, metF, glyA